4-hydroxyproline (cpd29317) in ModelSEED biochemistry

formula C5H9NO3, charge 0, mass 131.131

Synonyms: L-4-hydroxy-proline; L-4-hydroxyproline; L-Proline, 4-hydroxy-, trans-; OH-pro; cis-4-hydroxyproline; hydroxy-L-proline; hydroxyproline; oxyproline

Formed in:
- NADH + 2 H+ + 3-Hydroxy-L-1-pyrroline-5-carboxylate <=> NAD + 4-hydroxyproline (rxn31762, EC 1.5.1.2)
- 4-hydroxyproline [inside] <=> 4-hydroxyproline [outside] (rxn31794)
- NADPH + 2 H+ + 3-Hydroxy-L-1-pyrroline-5-carboxylate <=> NADP + 4-hydroxyproline (rxn32054, EC 1.5.1.2)
- O2 + 2-Oxoglutarate + L-Proline <=> CO2 + Succinate + 4-hydroxyproline (rxn32280, EC 1.14.11.2)
Consumed in:
- O2 + 2 4-hydroxyproline <=> 2 H2O + 2 H+ + 2 3-Hydroxy-L-1-pyrroline-5-carboxylate (rxn33333, EC 1.5.99.8)